miR-26a pathway in the initiation of ASMC hypertrophy
Desmin Regulates Airway Smooth Muscle Hypertrophy through Early Growth-responsive Protein-1 and MicroRNA-26a. Junaith S. Mohamed, et al. J Biol Chem. 2011 Dec 16;286(50):43394-43404. PMC3234798, F9

miR-26a pathway in the initiation of ASMC hypertrophy. Up-regulation of miR-26a in ASMCsDes−/− and reHASMCs, which stably suppress endogenous desmin expression, increases global cellular protein synthesis through inhibition of GSK-3β protein expression. As a result, ASMC hypertrophic marker proteins (α-actin, SM22, and MHC) are up-regulated, which in turn initiates hypertrophy.

Automatic matches of the figure's words to Homo sapiens gene names (unchecked): EGR1, CTDSP2, TH, GSK3B
